DLL1: pathway-derived functional interactions
Reactome functional interaction network. Organism: Homo sapiens.

DLL1 is acted on by [activation, catalysis] ADAM10, MIB1.
DLL1 is acted on by [activation] ADAM12, ADAM17, APH1A, APH1B, DNM1, EPS15, NCSTN, PSENEN, RAB11A.
DLL1 is functionally linked, without direction, to [activation, inhibition, same complex, shared input] NOTCH2NLB.
DLL1 is functionally linked, without direction, to [same complex, shared input] NOTCH1, NOTCH2, NOTCH3, RPS27A, UBA52, UBB, UBC.
DLL1 is functionally linked, without direction, to [shared input] DTX1.
DLL1 is inhibited by (-) [inhibition] DLL3.